Organism: Homo sapiens
Type: enzyme
General function: Involved in oxidoreductase activity
Domains: Pyr_redox (PF00070), SE (PF08491)

Associated metabolites
(S)-2,3-Epoxysqualene; Squalene; NADP; NADPH; FAD; Oxygen; Water

Gene Ontology
Component: membrane part; integral to membrane; intrinsic to membrane; cell part
Function: oxidoreductase activity; fad or fadh2 binding; monooxygenase activity; squalene monooxygenase activity; binding; catalytic activity; nucleoside binding; purine nucleoside binding; adenyl nucleotide binding
Process: oxidation reduction; metabolic process

Protein: Putative uncharacterized protein DKFZp686B0215 (gene DKFZp686B0215, UniProt Q5HYI4, HMDBP07363)